Peripheral nerve stimulation and immunity: the expanding opportunities for providing mechanistic insight and therapeutic intervention
Peripheral nerve stimulation and immunity: the expanding opportunities for providing mechanistic insight and therapeutic intervention. Aidan Falvey, et al. Int Immunol. 2022 Feb;34(2):107-118. PMC8783605, F3

Electrical stimulation of the CSN attenuates inflammation via activation of the GR in myeloid immune cells. Acute and chronic electrical stimulation of the left CSN in mice reduce the levels of blood-borne pro-inflammatory cytokines during endotoxemia. Chronic electrical stimulation of the CSN also improves survival in lethal endotoxemia. CSN simulation results in enhanced neuronal activity in the PVN of the hypothalamus, which activates the HPA axis. As the CSN terminates in the NTS, a neuronal connection between NTS and PVN mediating this activation can be suggested. The HPA axis, a major neuro-hormonal anti-inflammatory pathway is triggered by the PVN production and release of CRH into the median eminence which reaches the anterior pituitary and induces the release of ACTH. ACTH travels through the circulation to the adrenal glands, generating the production and release of glucocorticoids (corticosterone in mice; cortisol in humans). The anti-inflammatory effects of CSN stimulation in endotoxemia requires corticosterone signaling through GR in myeloid cells with presumed subsequent activation of a genomic, or non-genomic, pathway that involves suppression of NF-κB nuclear translocation—ultimately mitigating cytokine production and enhancing survival. CB, carotid body; CRH, corticotropin-releasing hormone.

Candidate Homo sapiens genes, from OCR of the figure and alias matching: NTS, CRH, TNF, IL1B
